Curated model of A. baumannii ATCC 19606 (BioModels MODEL2406250008): Glycolysis / Gluconeogenesis; rn01100 Metabolic pathways
Organism: Acinetobacter baumannii ATCC 19606 = CIP 70.34 = JCM 6841
1 reaction and 1 gene.

1. pyruvate decarboxylase/indolepyruvate decarboxylase, EC 4.1.1.1
   2-(alpha-Hydroxyethyl)thiamine diphosphate => Acetaldehyde + Thiamin diphosphate  (cytoplasm)
   Genes: PROKKA_02121